Enzyme: L-serine 3-dehydrogenase (NAD+)
EC 1.1.1.387
Class: Oxidoreductases > Acting on the CH-OH group of donors > With NAD+ or NADP+ as acceptor
Systematic name: L-serine:NAD+ 3-oxidoreductase
Also called: NAD+-dependent L-serine dehydrogenase

[Reaction]
- L-serine + NAD+ = 2-aminoacetaldehyde + CO2 + NADH + H+ (overall reaction)
- (1a) L-serine + NAD+ = 2-aminomalonate semialdehyde + NADH + H+
- (1b) 2-aminomalonate semialdehyde = 2-aminoacetaldehyde + CO2 (spontaneous)

[Reactions in KEGG]
- 2-Aminomalonate semialdehyde <=> Aminoacetaldehyde + CO2 (R06830)
- L-Serine + NAD+ <=> Aminoacetaldehyde + CO2 + NADH + H+ (R10986)
- L-Serine + NAD+ <=> 2-Aminomalonate semialdehyde + NADH + H+ (R10985)

[Substrates]
- L-serine; NAD+; 2-aminomalonate semialdehyde

[Products]
- 2-aminoacetaldehyde; CO2; NADH; H+; 2-aminomalonate semialdehyde

[Comment]
- The enzyme, purified from the bacterium Pseudomonas aeruginosa, also shows activity with L-threonine (cf. EC 1.1.1.103, L-threonine 3-dehydrogenase). The enzyme has only very low activity with NADP+ [cf. EC 1.1.1.276, serine 3-dehydrogenase (NADP+)].

[Orthologs]
- L-serine 3-dehydrogenase (NAD+) (K19711)

[History]
- EC 1.1.1.387 created 2015

[References]
- Tchigvintsev A et al. Biochemical and structural studies of uncharacterized protein PA0743 from Pseudomonas aeruginosa revealed NAD+-dependent L-serine dehydrogenase. J Biol Chem 287:1874-83 (2012) PMID:22128181
